Pathway: L-arginine biosynthesis
Organism: Ostreococcus lucimarinus (strain CCE9901)

Class: Amino-acid biosynthesis

Sub-pathway: L-ornithine and N-acetyl-L-glutamate from L-glutamate and N(2)-acetyl-L-ornithine (cyclic)
Step 1 of 1: Arginine biosynthesis bifunctional protein ArgJ, chloroplastic, gene OSTLU_33128, UniProt A4S1K1, EC 2.3.1.35, 2.3.1.1
  N(2)-acetyl-L-ornithine + L-glutamate = N-acetyl-L-glutamate + L-ornithine [RHEA:15349]
  L-glutamate + acetyl-CoA = N-acetyl-L-glutamate + CoA + H(+) [RHEA:24292]
  Location: Plastid, chloroplast
  Function: Catalyzes two activities which are involved in the cyclic version of arginine biosynthesis: the synthesis of acetylglutamate from glutamate and acetyl-CoA, and of ornithine by transacetylation between acetylornithine and glutamate.
  Evidence for the pathway: by sequence model

Sub-pathway: N(2)-acetyl-L-ornithine from L-glutamate
Step 1 of 4: Arginine biosynthesis bifunctional protein ArgJ, chloroplastic, gene OSTLU_33128, UniProt A4S1K1, EC 2.3.1.35, 2.3.1.1
  N(2)-acetyl-L-ornithine + L-glutamate = N-acetyl-L-glutamate + L-ornithine [RHEA:15349]
  L-glutamate + acetyl-CoA = N-acetyl-L-glutamate + CoA + H(+) [RHEA:24292]
  Location: Plastid, chloroplast
  Function: Catalyzes two activities which are involved in the cyclic version of arginine biosynthesis: the synthesis of acetylglutamate from glutamate and acetyl-CoA, and of ornithine by transacetylation between acetylornithine and glutamate.
  Evidence for the pathway: by sequence model
